Relations of Homo sapiens 1-phosphatidyl-1D-myo-inositol 3,4,5-trisphosphate(7-) in Recon X, through Pathway Commons
The pairs below are inferred automatically from reactions and complexes. Any citations are for those, not for the pair itself.

1-phosphatidyl-1D-myo-inositol 3,4,5-trisphosphate(7-) is produced from 1-phosphatidyl-1D-myo-inositol 3,4-bisphosphate(5-) [PMID 1850246, 1851250, 2174884, 8042983, 10358929, 12728269]; 1-phosphatidyl-1D-myo-inositol 3,5-bisphosphate(5-) [PMID 7556092, 9211928, 10231032, 10358929, 11493657]; 1-phosphatidyl-1D-myo-inositol 4,5-bisphosphate [PMID 2174051, 7624799, 7713498, 8246984, 9113989, 12507995 and 2 more]; 1D-myo-inositol 3,4-bisphosphate [PMID 7556092].
1-phosphatidyl-1D-myo-inositol 3,4,5-trisphosphate(7-) is used to produce 1-phosphatidyl-1D-myo-inositol 3,4-bisphosphate(5-) [PMID 10358929, 12728269]; 1-phosphatidyl-1D-myo-inositol 3,5-bisphosphate(5-) [PMID 7556092, 9211928, 10231032, 10358929, 11493657, 19875726 and 2 more]; 1-phosphatidyl-1D-myo-inositol 4,5-bisphosphate [PMID 11463863, 12728269]; 1D-myo-inositol 3,4-bisphosphate [PMID 7556092]; ATP(4-) [PMID 9211928, 10231032, 10358929, 11493657].
1-phosphatidyl-1D-myo-inositol 3,4,5-trisphosphate(7-) reacts with ADP [PMID 9211928, 10231032, 10358929, 11493657].